Organism: Homo sapiens

Complexes listed under this subunit:
PRMT5, [this subunit] [PDB; PDB:9e3c]
PRMT5 x4, CLNS1A x4, [this subunit] x4, WDR77 x4 [PDB; PDB:9e3b]
6S methyltransferase complex: CLNS1A, [this subunit], SNRPD3 [CORUM, Compleat; PMID 11713266]
20S methylosome-SmD complex: PRMT5, CLNS1A, [this subunit], SNRPD3 [CORUM, Compleat; PMID 11713266]

Subunit: SNRPD1